rab23 (ZFIN:ZDB-GENE-050522-328)
GO-CAM causal activity model. Organism: Danio rerio.

Annotated activities:
- rab23 acts causally upstream of or within determination of left/right asymmetry in lateral mesoderm [mutant phenotype: PMID 24780629]
- rab23 acts causally upstream of or within determination of pancreatic left/right asymmetry [mutant phenotype: PMID 24780629]
- rab23 acts causally upstream of or within determination of heart left/right asymmetry [mutant phenotype: PMID 24780629]
- rab23 acts causally upstream of or within determination of liver left/right asymmetry [mutant phenotype: PMID 24780629]